# Ganglioside GD2 (d18:1(4E))

SwissLipids class SLM:000001019.
Abbreviation: GD2(d18:1(4E))
Synonyms: Ganglioside GD2 (d18:1(4E)) | N-acetyl-beta-D-galactosaminyl-(1->4)-[alpha-N-acetylneuraminosyl-(2->8)-alpha-N-acetylneuraminosyl-(2->3)]-beta-D-galactosyl-(1->4)-beta-D-glucosyl-(1<->1')-ceramide | N-acetyl-beta-D-galactosaminyl-(1->4)-[alpha-N-acetylneuraminosyl-(2->8)-alpha-N-acetylneuraminosyl-(2->3)]-beta-D-galactosyl-(1->4)-beta-D-glucosyl-(1<->1')-N-acyl-sphing-4-enine
Parent class: Ganglioside GD2
Formula: C61H101N4O34R
SMILES: CCCCCCCCCCCCC\C=C\[C@@H](O)[C@H](CO[C@@H]1O[C@H](CO)[C@@H](O[C@@H]2O[C@H](CO)[C@H](O[C@@H]3O[C@H](CO)[C@H](O)[C@H](O)[C@H]3NC(C)=O)[C@H](O[C@@]3(C[C@H](O)[C@@H](NC(C)=O)[C@@H](O3)[C@H](O)[C@@H](CO)O[C@@]3(C[C@H](O)[C@@H](NC(C)=O)[C@@H](O3)[C@H](O)[C@H](O)CO)C([O-])=O)C([O-])=O)[C@H]2O)[C@H](O)[C@H]1O)NC([*])=O
ChEBI: CHEBI:78542
Lipid structures in the class: 85
PMIDs: 7890749, 7980468, 9312075